Reaction: Ceramide + 1-Phosphatidyl-myo-inositol = 1,2-Diacyl-sn-glycerol + inositol-phosphoryl-D-ceramide
Not balanced or not checked.
Compounds:
- Ceramide (MNXM1105911; seedM:cpd00167), C19H36NO3*, charge 0, SMILES [*]C(=O)N[C@@H](CO)[C@H](O)/C=C/CCCCCCCCCCCCC
- 1-Phosphatidyl-myo-inositol (MNXM730340; seedM:cpd11822)
- 1,2-Diacyl-sn-glycerol (MNXM738571; seedM:cpd11423), C5H6O5*2, charge 0, SMILES [*]C(=O)OCC(CO)OC([*])=O
- inositol-phosphoryl-D-ceramide (MNXM7447; seedM:cpd16811)

The same reaction in each source database:
- ModelSEED: 1,2-Diacyl-sn-glycerol + inositol-phosphoryl-D-ceramide = Ceramide + 1-Phosphatidyl-myo-inositol

Names: Inositol phosphosphingolipids phospholipase C; ISC1_2_1

Source identifiers: ModelSEED rxn13015
MetaNetX MNXR137285
